EC 3.2.1.22: alpha-galactosidase (BRENDA) (part 6 of 19)
Reaction: Hydrolysis of terminal, non-reducing alpha-D-galactose residues in alpha-D-galactosides, including galactose oligosaccharides, galactomannans and galactolipids

Activators (+):
- D-galactose, melibiose, raffinose, stachyose, methyl alpha-D-galactopyranoside, 6-deoxy-D-galactose, D-glucose, 2-deoxy D-glucose, 6-O-tosyl-D-glucose, 6-chloro-6-deoxy-dglucose, D-arabinose, and D-xylose do not stimulate enzyme production; Talaromyces flavus [Simerska 2007]
- a synergistic (3fold) increase in guar gum hydrolysis is observed when beta-mannanase Man5A from Bispora sp. MEY-1 and r-AgalB are combined; Bispora sp. [Wang 2010]
- absolutely dependent on a mixture of sodium taurocholate and Triton X-100; Homo sapiens [Mae Wan Ho 1973]
- increase of enzyme activity in leaves during fruit development at day 4 after anthesis; Cucumis sativus [Hu 2009]
- no activity in absence of detergent, optimal detergent concentration 2-4 mg/ml; Homo sapiens [Poulos 1978]
- 1-deoxygalactonojirimycin (3.8fold increase at 0.02 mM after 5 days); Homo sapiens [Ishii 2007]
- 1-deoxygalactonojirimycin (T-cells from normal controls resond with 28% increase in alpha-galactosidase activity to treatment with 1-deoxygalactonojirimycin. In cells from patients with Fabry disease, response depends on he mutantion and ranges from no increase to fully normal activity. In normal cells and in cells from patients responding more than 25%, an increase in the mature lysosomal form of enzyme is observed after treatment. In the group of intermediate respoders with increases of 7-25% in activity upon treatment, an increase in protein stain but incomplete processing of the enzyme to the mature form is detected); Homo sapiens [Shin 2008]
- 1-deoxygalactonojirimycin acts as a chemical chaperone and enhances catalytic activity and protein expression in milder mutations associated with the atypical form of Fabry disease; Homo sapiens [Park 2009]
- 2-mercaptoethanol (107.8% activity at 10 mM); Aspergillus terreus [Falkoski 2006]
- 2-mercaptoethanol (required for enzymatic activity); Citrobacter freundii [Chakladar 2011]
- 6-deoxy-D-glucose (the enzyme is produced exclusively in the presence of the specific inducer 6-deoxy-D-glucose, also named quinovose); Talaromyces flavus [Simerska 2007]
- beta-mercaptoethanol (activity enhanced by 2fold); Flavobacterium sp. [Zhou 2010]
- carbodiimide (165% activity at 0.4 mM); Diehliomyces microsporus [Yang 2015]
- D-glucose (105.1% activity at 10 mM); Aspergillus terreus [Falkoski 2006]
- D-glucose (increase of activity); Vonarxula javanica [Cavazzoni 1987]
- D-sucrose (116.5% activity at 10 mM); Aspergillus terreus [Falkoski 2006]
- diacetyl (140% activity at 0.2 mM); Diehliomyces microsporus [Yang 2015]
- diethyl dicarbonate (170% activity at 0.4 mM); Diehliomyces microsporus [Yang 2015]
- digalactosylceramide (in absence of sodium taurocholate and sodium chloride at low substrate concentrations); Homo sapiens [Mapes 1973a]
- dithiothreitol (or similar reducing agent, required); Halalkalibacterium halodurans [Anggraeni 2008]
- EDTA (105% activity at 10 mM); Aspergillus terreus [Falkoski 2006]
- EDTA (114.7% activity at 10 mM); Sphingomonas sp. [Zhou 2012]
- EDTA (16% increase in activity); Bifidobacterium breve [Zhao 2008]
- EDTA (the activity of recombinant Aga-F78 is significantly enhanced in the presence of EDTA); Rhizopus sp. ACCC 30795 [Cao 2009b]
- iodoacetamide (104.3% activity at 10 mM); Aspergillus terreus [Falkoski 2006]
- L-arabinose (the enzyme is strongly induced by L-arabinose); Pleurotus floridanus [Ramalingam 2007]
- microwave (microwave irradiation (300 W) significantly stimulates activity); Thermotoga maritima [Young 2008]
- NAD+ (strong activation); Halalkalibacterium halodurans [Anggraeni 2008]
- NADP+ (slight activation); Halalkalibacterium halodurans [Anggraeni 2008]
- NH4+ (23% increase in activity); Bifidobacterium breve [Zhao 2008]
- Pb2+ (5 mM, significant enhancement of activity); Fusarium sp. [Cao 2009a]
- Triton X-100 (isoform Ag-I shows 110% activity at 1% (v/v) Triton X-100); Acinetobacter sp. [E 2015]
- Tween 20 (isoform Ag-I shows 128% activity and isoform at 1% (v/v) Tween 20); Acinetobacter sp. [E 2015]

Inhibitors (-):
- D-galactose, L-arabinose, D-fucose, sucrose, EDTA, dithiothreitol, Mg2+ and Mo2+ have no inhibitory effect; Saccharolobus solfataricus [Brouns 2006]
- beta-mercaptoethanol (1.0 mM) and urea (1.0 M) do not inhibit the enzyme activity; Geobacillus stearothermophilus [Gote 2006]
- decrease of enzyme activity in mesocarp tissue during fruit development; Cucumis sativus [Hu 2009]
- enzyme is strongly resistant to alpha-chymotrypsin, subtilisin A, and collagenase digestion; Fusarium sp. [Cao 2009a]
- inhibiting saccharides used at three concentrations, 10, 50, and 100 mM, no inhibitory effects of glucose, inositol, sucrose; Phlebotomus papatasi [Jacobson 2007]
- not inhibited by 2,6-dithiopurine; Homo sapiens [Citro 2016]
- not inhibited by 2-acetamido-2-deoxy-D-galactopyranose, D-galactosamine hydrochloride, D-glucose, 2-deoxy-D-glucose, 6-deoxy-D-glucose, 2-acetamido-2-deoxy-D-glucopyranose, D-glucosamine hydrochloride, saccharose, stachyose, D-fructose and D-arabinose; Talaromyces flavus [Simerska 2007]
- not inhibited by D-lactose; Aspergillus terreus [Falkoski 2006]
- not inhibited by EDTA; Acinetobacter sp. [E 2015]
- not inhibited by EDTA, 2-mercaptoethanol; Sphingomonas sp. [Zhou 2012]
- not inhibited by Na+ and Zn2+; Rhizopus sp. [Cao 2007]
- not inhibited by sucrose, EDTA, and K+; Penicillium griseoroseum [Falkoski 2006]
- not inhibitory: D-galactose at 100 mM, or dithiothreitol, EDTA; Rhizomucor miehei [Katrolia 2012]
- not inhibitory: Mg2+, Ni2+, Ca2+, Co2+, Mn2+; Aspergillus terreus [Shankar 2009]
- (2S,3R,4R,5S)-2-(hydroxymethyl)-5-[(methylamino)methyl]pyrrolidine-3,4-diol; Coffea arabica [Ganesan 2010]
- (2S,3R,4R,5S)-2-[(ethylamino)methyl]-5-(hydroxymethyl)pyrrolidine-3,4-diol; Coffea arabica [Ganesan 2010]
- 1-deoxy-L-altronojirimycin hydrochloride (1000fold less effective than 1-deoxygalactonojirimycin); Homo sapiens [Sugawara 2009]
- 1-deoxygalactonojirimycin; Homo sapiens, Arabidopsis thaliana [Hamanaka 2008, Tsukimura 2011, Peters 2010]
- 1-deoxygalactonojirimycin (1% residual activity at 0.001 mM); Homo sapiens [Citro 2016]
- 1-deoxygalactonojirimycin (IC50: 63 nM with mutant enzyme S65T, 48 nM with mutant enzyme S65A, 58 nM with mutant enzyme S65D and 59 nM with wild-type enzyme); Homo sapiens [Ishii 2000]
- 1-deoxygalactonojirimycin (binding to the enzyme protein is enthalpy-driven and stronger than binding of galactostatin bisulfite. Inhibitor fits to the active-site pocket and undergoes hydrogen bonding with residues comprising the active-site pocket including the catalytic ones); Homo sapiens [Sugawara 2009]
- 1-ethyl-3-(3-dimethylaminopropyl)carbodiimide (31% residual activity at 100 mM, at pH 6.0); Geobacillus stearothermophilus [Gote 2007]
- 1-ethyl-3-(dimethylaminopropyl) carbodiimide (inactivation by 1-ethyl-3-(dimethylaminopropyl) carbodiimide plus glycine ethyl ester follows a two-phase kinetics: a fast one decreases in presence of melibiose and another slow not affected by melibiose); Spodoptera frugiperda, Tenebrio molitor [Grossmann 2001]
- 2,4,6-Trinitrobenzenesulfonic acid (20% residual activity at 2 mM, at pH 8.4); Geobacillus stearothermophilus [Gote 2007]
- 2-deoxy-D-galactose (effective inhibitor of alpha-galactosidase); Acer pseudoplatanus [Keegstra 1970]
- 2-mercaptoethanol (95% activity at 10 mM); Penicillium griseoroseum [Falkoski 2006]
- 2-mercaptoethanol (98.66% activity at 10 mM); Glycine max [Falkoski 2006]
- 2-mercaptoethanol (isoform Ag-I shows 88% residual activity and isoform Ag-II shows 74% residual activity at 5 mM 2-mercaptoethanol); Acinetobacter sp. [E 2015]
- Ag+; Lupinus angustifolius, Medicago sativa, Prunus dulcis, Vicia faba, Trametes cinnabarina, Monascus pilosus, Citrullus lanatus, Aspergillus tamarii, Cucurbita pepo, Saccharum officinarum, Bacillus sp. (in: Bacteria), Micrococcus sp., Athelia rolfsii, Aspergillus ficuum, Arachis hypogaea, Aspergillus terreus, Tachigali multijuga [Plant 1982, Dey 1972, Mitsutomi 1985, Wong 1986, Itoh 1986, Ohtakara 1984, Civas 1984a, Civas 1984b, Gaudreault 1983, Chinen 1981, Itoh 1979, Akiba 1976, Kaji 1972, Zapater 1990, Bryant 2001, Shankar 2009, Fialho 2008]
- Ag+ (1 mM, 68% inhibition); Ganoderma lucidum [Sripuan 2003]
- Ag+ (1 mM, about 80% inhibition); Thermus sp. T2 [Ishiguro 2001]
- Ag+ (10 mM, complete inactivation); Thermomyces lanuginosus [Rezessy-Szabo 2007b]
- Ag+ (4% of initial activity); Rhizomucor miehei [Katrolia 2012]
- Ag+ (alpha-Gal II, 67% decrease of activity at 1 mM; alpha-Gal III, 84% decrease of activity at 1 mM); Oryza sativa [Li 2007]
- Ag+ (complete inhibition at 10 mM); Aspergillus terreus, Glycine max, Penicillium griseoroseum, Sphingomonas sp. [Falkoski 2006, Zhou 2012]
- Ag+ (completely inhibits activity); Flavobacterium sp. [Zhou 2010]
- Ag+ (inactivation); Yersinia pestis [Cao 2008]
- Ag+ (inactivation, intracellular enzyme); Debaryomyces hansenii [Viana 2009]
- Ag+ (inhibits enzymatic activity); Aspergillus terreus [Ferreira 2011]
- Ag+ (isoform Ag-I shows 7% residual activity and isoform Ag-II is completely inhibited by 5 mM Ag+); Acinetobacter sp. [E 2015]
- Ag+ (no activity at 1 mM); Rhizopus sp. [Cao 2007]
- Ag+ (potent inhibitor); Geobacillus stearothermophilus [Gote 2006]
- Ag+ (strong); Bifidobacterium breve [Zhao 2008]
- Ag+ (strong inhibitor); Pleurotus floridanus, Rhizopus sp. ACCC 30795 [Ramalingam 2007, Cao 2009b]
- Ag2+ (1 mM, 46% inhibition); Oryza sativa [Kim 2002]
- Ag2+ (complete inhibition at 10 mM); Saccharolobus solfataricus [Brouns 2006]
- Ag2+ (strongly inhibits AgalB activity); Bispora sp. [Wang 2010]
- AgNO3 (1.0 mM, complete inhibition, alpha-galactosidase 1; 1.0 mM, complete inhibition, alpha-galactosidase 2; 1.0 mM, complete inhibition, alpha-galactosidase 3); Carica papaya [Soh 2006]
- Al3+ (46% residual activity at 2.5 mM); Diehliomyces microsporus [Yang 2015]
- Al3+ (66.7% activity at 1 mM); Rhizopus sp. [Cao 2007]
- alpha-D-galactopyranosyl azide (75% inhibition at 2 mM); Talaromyces flavus [Simerska 2007]
- alpha-D-galactose (2 mM, 17% inhibition of enzyme P1, 68.5% inhibition of enzyme P2); Glycine max [Guimaraes 2001]
- beta-D-galactose (competitive); Trichoderma reesei [Golubev 2004]
- Ca2+; Cucurbita pepo, Thermomyces lanuginosus [Gaudreault 1983, Rezessy-Szabo 2007b]
- Ca2+ (47% residual activity at 2.5 mM); Diehliomyces microsporus [Yang 2015]
- Ca2+ (82.2% activity at 1 mM); Rhizopus sp. [Cao 2007]
- Ca2+ (90.4% residual activity at 1 mM); Limosilactobacillus fermentum [Carrera-Silva 2006]
- Ca2+ (94% activity at 10 mM); Penicillium griseoroseum [Falkoski 2006]
- Ca2+ (96.25% activity at 10 mM); Glycine max [Falkoski 2006]
- Ca2+ (complete inhibition at 10 mM); Saccharolobus solfataricus [Brouns 2006]
- Ca2+ (isoform Ag-I shows 90% residual activity and isoform Ag-II shows 67% residual activity at 5 mM Ca2+); Acinetobacter sp. [E 2015]
- Ca2+ (strong inhibition at 10 mM); Thermomyces lanuginosus [Rezessy-Szabo 2007a]
- CaCl2 (10 mM, 19.9% inhibition); Caldanaerobius polysaccharolyticus [King 2002]
- Cd2+ (86.0% residual activity at 1 mM); Limosilactobacillus fermentum [Carrera-Silva 2006]
- Cd2+ (alpha-galactosidase II); Aspergillus tamarii [Civas 1984a]
- Cd2+ (complete inhibition at 1.25 mM); Diehliomyces microsporus [Yang 2015]
- Cd2+ (complete inhibition at 10 mM); Saccharolobus solfataricus [Brouns 2006]
- CdSO4 (0.25 mM, 99.9% inhibition); Caldanaerobius polysaccharolyticus [King 2002]
- Ceramide lactoside; Homo sapiens [Mapes 1973a, Mae Wan Ho 1973, Poulos 1978]
- ceramide trihexoside; Homo sapiens [Mapes 1973a]
- ceramide trihexoside (above 0.13 mM); Homo sapiens [Mae Wan Ho 1973]
- citraconic anhydride (30% residual activity at 5 mM, at pH 7.8); Geobacillus stearothermophilus [Gote 2007]
- Co2+; Cucurbita pepo, Bacillus sp. (in: Bacteria), Micrococcus sp. [Gaudreault 1983, Akiba 1976]
- Co2+ (96.6% activity at 1 mM); Rhizopus sp. [Cao 2007]
- Co2+ (alpha-galactosidase II); Aspergillus tamarii [Civas 1984a]
- Co2+ (complete inhibition at 10 mM); Saccharolobus solfataricus [Brouns 2006]
- Co2+ (slight inhibition at 10 mM); Thermomyces lanuginosus [Rezessy-Szabo 2007a]
- CoSO4 (0.25 mM, 8.3% inhibition); Caldanaerobius polysaccharolyticus [King 2002]
- Cr3+ (63.9% activity at 1 mM); Rhizopus sp. [Cao 2007]
- Cr3+ (partial inhibition); Flavobacterium sp. [Zhou 2010]
- Cu2+; Prunus dulcis, Monascus pilosus, Aspergillus tamarii, Cucurbita pepo, Bacillus sp. (in: Bacteria), Micrococcus sp., Aspergillus ficuum, Arachis hypogaea, Aspergillus terreus, Tachigali multijuga [Dey 1972, Wong 1986, Civas 1984b, Gaudreault 1983, Akiba 1976, Zapater 1990, Bryant 2001, Shankar 2009, Fialho 2008]
- Cu2+ (1 mM, strong inhibition); Bifidobacterium breve [Xiao 2000]
- Cu2+ (11% activity at 10 mM); Penicillium griseoroseum [Falkoski 2006]
- Cu2+ (59.16% activity at 10 mM); Glycine max [Falkoski 2006]
- Cu2+ (76.8% residual activity at 1 mM); Limosilactobacillus fermentum [Carrera-Silva 2006]
- Cu2+ (78.1% activity at 1 mM); Rhizopus sp. [Cao 2007]
- Cu2+ (complete inhibition at 1.25 mM); Diehliomyces microsporus [Yang 2015]
- Cu2+ (complete inhibition at 10 mM); Aspergillus terreus, Saccharolobus solfataricus [Falkoski 2006, Brouns 2006]
- Cu2+ (inactivation, intracellular enzyme); Debaryomyces hansenii [Viana 2009]
- Cu2+ (inhibits enzymatic activity); Aspergillus terreus [Ferreira 2011]
- Cu2+ (isoform Ag-I shows 80% residual activity and isoform Ag-II shows 56% residual activity at 5 mM Cu2+); Acinetobacter sp. [E 2015]
- Cu2+ (potent inhibitor); Geobacillus stearothermophilus [Gote 2006]
- Cu2+ (slight inhibition at 10 mM); Thermomyces lanuginosus [Rezessy-Szabo 2007a]
- Cu2+ (strong); Fusarium sp., Bifidobacterium breve [Cao 2009a, Zhao 2008]
- CuCl2 (1 mM, 50% inhibition); Thermotoga maritima [Miller 2001]
- CuCl2 (1.0 mM, 30.8% inhibition); Caldanaerobius polysaccharolyticus [King 2002]
- CuSO4 (2 mM, 94.5% inhibition of enzyme P1, 48% inhibition of enzyme P2); Glycine max [Guimaraes 2001]
- D-fucose; Stachys affinis, Saccharomyces pastorianus, Streptomyces olivaceus [Ueno 1980, Lazo 1978, Oishi 1975]
- D-fucose (75 mM, 11.1% inhibition, alpha-galactosidase 3; 75 mM, 25.5% inhibition, alpha-galactosidase 2; 75 mM, 47.1% inhibition, alpha-galactosidase 1); Carica papaya [Soh 2006]
- D-galactono-1,4-lactone (inhibits beta-galactosidase more effectively than alpha-galactosidase); Acer pseudoplatanus [Keegstra 1970]
- D-galactose; Lupinus angustifolius, Trametes cinnabarina, Lens culinaris, Cocos nucifera, Limosilactobacillus fermentum, Cucurbita pepo, Saccharum officinarum, Poterioochromonas malhamensis, Stachys affinis, Saccharomyces pastorianus, Streptomyces olivaceus, Aspergillus ficuum, Spodoptera frugiperda, Tenebrio molitor, Pleurotus floridanus, Geobacillus stearothermophilus [Plant 1982, Mitsutomi 1985, Corchete 1987, Mujer 1984, Schuler 1985, Ohtakara 1984, Gaudreault 1983, Chinen 1981, Dey 1981b, Ueno 1980, Lazo 1978, Oishi 1975, Zapater 1990, Grossmann 2001, Ramalingam 2007, Gote 2006]
- D-galactose (10 mM, 81.2% inhibition, alpha-galactosidase 1; 5 mM, 63% inhibition, alpha-galactosidase 2; 5 mM, 66.6% inhibition, alpha-galactosidase 3); Carica papaya [Soh 2006]
- D-galactose (10 mM, complete inhibition); Ganoderma lucidum [Sripuan 2003]
- D-galactose (51% inhibition at 2 mM); Talaromyces flavus [Simerska 2007]
- D-galactose (competitive); Tachigali multijuga [Fialho 2008]
- D-galactose (competitive with p-nitrophenyl alpha-D-galactopyranoside); Arachis hypogaea [Bryant 2001]
- D-galactose (competitive, intracellular enzyme); Debaryomyces hansenii [Viana 2009]
- D-galactose (competitive, product inhibition); Phanerodontia chrysosporium [Brumer III 1999b]
- D-galactose (effective inhibitor of alpha-galactosidase); Acer pseudoplatanus [Keegstra 1970]
- D-galactose (inhibitory effect at 10 mM); Glycine max [Falkoski 2006]
- D-galactose (inhibits enzymatic activity); Aspergillus terreus [Ferreira 2011]
- D-galactose (isoform Ag-I shows 92% residual activity and isoform Ag-II shows 72% residual activity at 5 mM D-galactose); Acinetobacter sp. [E 2015]
- D-glucose; Vicia faba, Saccharomyces pastorianus, Aspergillus ficuum, Pleurotus floridanus [Dey 1986, Lazo 1978, Zapater 1990, Ramalingam 2007]
- D-glucose (94.4% activity at 10 mM); Glycine max [Falkoski 2006]
- D-glucose (96% activity at 10 mM); Penicillium griseoroseum [Falkoski 2006]
- D-glucose (isoform Ag-I shows 82% residual activity and isoform Ag-II shows 75% residual activity at 5 mM D-glucose); Acinetobacter sp. [E 2015]
- D-lactose; Pleurotus floridanus [Ramalingam 2007]
- D-lactose (88% activity at 10 mM); Penicillium griseoroseum [Falkoski 2006]
- D-lactose (89.51% activity at 10 mM); Glycine max [Falkoski 2006]
- D-maltose; Pleurotus floridanus [Ramalingam 2007]
- D-maltose (91.33% activity at 10 mM); Glycine max [Falkoski 2006]
- D-maltose (92.8% activity at 10 mM); Aspergillus terreus [Falkoski 2006]
- D-maltose (94% activity at 10 mM); Penicillium griseoroseum [Falkoski 2006]
- D-mannose; Vicia faba, Aspergillus ficuum [Dey 1986, Zapater 1990]
- D-mannose (90.05% activity at 10 mM); Glycine max [Falkoski 2006]
- D-mannose (90.5% activity at 10 mM); Aspergillus terreus [Falkoski 2006]
- D-mannose (94% activity at 10 mM); Penicillium griseoroseum [Falkoski 2006]
- D-myo-inositol (weak competitive inhibitor); Homo sapiens [Rietra 1972]
- D-sucrose (98.72% activity at 10 mM); Glycine max [Falkoski 2006]
- D-xylose; Streptomyces olivaceus [Oishi 1975]
- D-xylose (10 mM, 12% inhibition); Ganoderma lucidum [Sripuan 2003]
- D-xylose (49% inhibition at 2 mM); Talaromyces flavus [Simerska 2007]
- D-xylose (75 mM, 45% inhibition, alpha-galactosidase 3; 75 mM, 62.7% inhibition, alpha-galactosidase 2; 75 mM, 81.5% inhibition, alpha-galactosidase 1); Carica papaya [Soh 2006]
- diethyldicarbonate (complete inhibition at 2 mM, at pH 6.0); Geobacillus stearothermophilus [Gote 2007]
- digalactosylceramide; Homo sapiens [Mae Wan Ho 1973]
- digalactosylceramide (in presence of optimal sodium taurocholate and sodium chloride or at high substrate concentrations); Homo sapiens [Mapes 1973a]
- dithiothreitol (54% residual activity at 0.4 mM); Diehliomyces microsporus [Yang 2015]
- EDTA; Homo sapiens, Poterioochromonas malhamensis [Poulos 1978, Dey 1981b]
- EDTA (97.21% activity at 10 mM); Glycine max [Falkoski 2006]
- EDTA (98.1% activity at 1 mM); Rhizopus sp. [Cao 2007]
- Fe2+ (44% residual activity at 1.25 mM); Diehliomyces microsporus [Yang 2015]
- Fe2+ (75.1% activity at 1 mM); Rhizopus sp. [Cao 2007]
- Fe2+ (partial inhibition); Flavobacterium sp. [Zhou 2010]
- Fe3+ (5 mM Fe3+ and Mn2+ decrease enzyme activity to 70% and 89% of its initial activity); Bispora sp. [Wang 2010]
- Fe3+ (6% residual activity at 10 mM); Diehliomyces microsporus [Yang 2015]
- Fe3+ (strong); Fusarium sp. [Cao 2009a]
- FeCl2 (1 mM, 50% inhibition); Thermotoga maritima [Miller 2001]
- FeCl3 (1.0 mM, 46.2% inhibition); Caldanaerobius polysaccharolyticus [King 2002]
- FeSO4 (1.0 mM, 50.7% inhibition); Caldanaerobius polysaccharolyticus [King 2002]
- FeSO4 (69.5% residual acitivty at 10 mM); Sphingomonas sp. [Zhou 2012]
- fructose; Limosilactobacillus fermentum, Aspergillus ficuum [Schuler 1985, Zapater 1990]

References:
[Plant 1982] Plant, A.R.; Moore, K.G. alpha-D-Mannosidase and alpha-D-galactosidase from protein bodies of Lupinus angustifolius cotyledons (1982), Phytochemistry, 21, 985-989.
[Mapes 1973a] Mapes, C.A.; Suelter, C.H.; Sweeley, C.C. Isolation and characterization of ceramide trihexosidases (form A) from human plasma (1973), J. Biol. Chem., 248, 2471-2479.
[Mae Wan Ho 1973] Mae Wan Ho Hydrolysis of ceramide trihexoside by a specific alpha-galactosidase from human liver (1973), Biochem. J., 133, 1-10.
[Rietra 1972] Rietra, P.J.G.M.; Tager, J.M.; Borst, P. Detection and properties of an acid alpha-galactosidase (ceramidetrihexosidase) in normal human urine (1972), Biochim. Biophys. Acta, 279, 436-445.
[Poulos 1978] Poulos, A.; Beckman, K. Trihexosylceramide alpha-galactosidase of human leucocytes (1978), Clin. Chim. Acta, 89, 35-45.
[Dey 1972] Dey, P.M.; Pridham, J.B. Biochemistry of alpha-galactosidases (1972), Adv. Enzymol. Relat. Areas Mol. Biol., 36, 91-130.
[Mitsutomi 1985] Mitsutomi, M.; Uchida, Y.; Ohtakara, A. Immobilization of thermostable alpha-galactosidase from Pycnoporus cinnabarinus on chitin and some properties of the immobilized enzyme (1985), J. Ferment. Technol., 63, 325-329.
[Cavazzoni 1987] Cavazzoni, V.; Adami, A.; Craveri, R. alpha-Galactosidase from yeast Candida javanica (1987), Appl. Microbiol. Biotechnol., 26, 555-559.
[Corchete 1987] Corchete, M.P.; Guerra, H. alpha- and beta-Galactosidase activities in protein bodies and cell walls of lentil seed cotyledons (1987), Phytochemistry, 26, 927-932.
[Wong 1986] Wong, H.C.; Hu, C.A.; Yeh, H.L.; Su, W.; Lu, H.C.; Lin, C.F. Production, purification and characterization of alpha-galactosidase from Monascus pilosus (1986), Appl. Environ. Microbiol., 52, 1147-152.
[Mujer 1984] Mujer, C.V.; Ramirez, D.A.; Mendoza, E.M.T. Coconut alpha-D-galactosidase isoenzymes: isolation, purification and characterization (1984), Phytochemistry, 23, 1251-1254.
[Itoh 1986] Itoh, T.; Uda, Y.; Nakagawa, H. Purification and characterization of alpha-galactosidase from watermelon (1986), J. Biochem., 99, 243-250.
[Schuler 1985] Schuler, R.; Mudgett, R.E.; Mahoney, R.R. Kinetic properties of alpha-D-Galactosidase from Lactobacillus fermenti (1985), Enzyme Microb. Technol., 7, 207-211.
[Dey 1986] Dey, P.M.; Naik, S.; Pridham, J.B. Properties of alpha-galactosidase II2 from Vicia faba seeds (1986), Planta, 167, 114-118.
[Ohtakara 1984] Ohtakara, A.; Mitsutomi, M.; Uchida, Y. Purification and enzymatic properties of alpha-galactosidase from Pycnoporus cinnabarinus (1984), Agric. Biol. Chem., 48, 1319-1327.
[Civas 1984a] Civas, A.; Eberhard, R.; Le Dizet, P.; Petek, F. Glycosidases induced in Aspergillus tamarii. Secreted alpha-D-galactosidase and beta-D-mannase (1984), Biochem. J., 219, 857-863.
[Civas 1984b] Civas, A.; Eberhard, R.; Le Dizet, P.; Petek, F. Glycosidases induced in Aspergillus tamarii. Mycelial alpha-D-galactosidass (1984), Biochem. J., 219, 849-855.
[Gaudreault 1983] Gaudreault, P.R.; Webb, J.A. Partial purification and properties of an alkaline alpha-galactosidase from mature leaves of Cucurbita pepo (1983), Plant Physiol., 71, 662-668.
[Chinen 1981] Chinen, I.; Nakamura, T.; Fukuda, N. Purification and properties of alpha-galactosidase from immature stalks of Saccharum officinarum (sugar cane) (1981), J. Biochem., 90, 1453-1461.
[Dey 1981b] Dey, P.M.; Kaus, H. alpha-Galactosidase of Proterioochromonas malhamensis (1981), Phytochemistry, 20, 45-48.
[Ueno 1980] Ueno, Y.; Ikami, T.; Yamauchi, R.; Kato, K. Purification and some properties of alpha-galactosidase from tubers of Stachys affinis (1980), Agric. Biol. Chem., 44, 2623-2629.
[Itoh 1979] Itoh, T.; Shimura, S.; Adachi, S. alpha-galactosidase from alfalfa seeds (Medicago, sativa L.) (1979), Agric. Biol. Chem., 43, 1499-1504.
[Lazo 1978] Lazo, P.S.; Ochoa, A.G.; Gascon, S. alpha-Galactosidase (melibiase) from Saccharomyces carlsbergensis: structural and kinetic properties (1978), Arch. Biochem. Biophys., 191, 316-324.
[Oishi 1975] Oishi, K.; Aida, K. Sugar specificity in the induction and on the activity of Streptomyces alpha-D-Galactosidas (1975), Agric. Biol. Chem., 39, 2129-2135.
[Akiba 1976] Akiba, T.; Horikoshi, K. Properties of alpha-galactosidases of alkalophilic bacteria (1976), Agric. Biol. Chem., 40, 1851-1855.
[Kaji 1972] Kaji, A.; Yoshihara, O. Purification and properties of alpha-galactosidasr produced by Corticium rolfsii (1972), Agric. Biol. Chem., 36, 1335-1342.
[Zapater 1990] Zapater, I.G.; Ullah, A.H.J.; Wodzinsky, R.J. Extracellular alpha-galactosidase (e.c. 3.2.1.22) from Aspergillus ficuum NRRL 3135 purification and characterization (1990), Prep. Biochem., 20, 263-296.
[Ishiguro 2001] Ishiguro, M.; Kaneko, S.; Kuno, A.; Koyama, Y.; Yoshida, S.; Park, G.G.; Sakakibara, Y.; Kusakabe, I.; Kobayashi, H. Purification and characterization of the recombinant Thermus sp. strain T2 alpha-galactosidase expressed in Escherichia coli (2001), Appl. Environ. Microbiol., 67, 1601-1606.
[Ishii 2000] Ishii, S.; Suzuki, Y.; Fan, J.Q. Role of Ser-65 in the activity of alpha-galactosidase A: characterization of a point mutation (S65T) detected in a patient with Fabry disease (2000), Arch. Biochem. Biophys., 377, 228-233.
[Sripuan 2003] Sripuan, T.; Aoki, K.; Yamamoto, K.; Tongkao, D.; Kumagai, H. Purification and characterization of thermostable alpha-galactosidase from Ganoderma lucidum (2003), Biosci. Biotechnol. Biochem., 67, 1485-1491.
[Xiao 2000] Xiao, M.; Tanaka, K.; Quian, X.M.; Yamamoto, K.; Kumagai, H. High-yield production and characterization of alpha-galactosidase from Bifidobacterium breve grown on raffinose (2000), Biotechnol. Lett., 22, 747-751.
[Grossmann 2001] Grossmann, G.A.; Terra, W.R. alpha-Galactosidases from the larval midgut of Tenebrio molitor (coleoptera) and Spodoptera frugiperda (lepidoptera) (2001), Comp. Biochem. Physiol. B, 128, 109-122.
[King 2002] King, M.R.; White, B.A.; Blaschek, H.P.; Chassy, B.M.; Mackie, R.I.; Cann, I.K.O. Purification and characterization of a thermostable alpha-galactosidase from Thermoanaerobacterium polysaccharolyticum (2002), J. Agric. Food Chem., 50, 5676-5682.
[Bryant 2001] Bryant, R.J.; Rao, D.R. Purification and characterization of alpha-galactosidase from peanuts (2001), J. Food Biochem., 25, 139-156.
[Golubev 2004] Golubev, A.M.; Nagem, R.A.P.; Brandao Neto, J.R.; Neustroev, K.N.; Eneyskaya, E.V.; Kulminskaya, A.A.; Shabalin, K.A.; Savel‘ev, A.N.; Polikarpov, I. Crystal structure of alpha-galactosidase from Trichoderma reesei and its complex with galactose: implications for catalytic mechanism (2004), J. Mol. Biol., 339, 413-422.
[Miller 2001] Miller, E.S.; Parker, K.N.; Liebl, W.; Lam, D.; Callem, W.; Snead, M.A.; mathur, E.J.; Short, J.M.; Kelly, R.M. alpha-D-Galactosidases from Thermotoga species (2001), Methods Enzymol., 330, 246-260.
[Guimaraes 2001] Guimaraes, V.M.; Tavares de Rezende, S.; Moreira, M.A.; Goncalves de Barros, E.; Felix, C.R. Characterization of alpha-galactosidases from germinating soybean seed and their use for hydrolysis of oligosaccharides (2001), Phytochemistry, 58, 67-73.
[Kim 2002] Kim, W.D.; Kobayashi, O.; Kaneko, S.; Sakakibara, Y.; Park, G.G.; Kusakabe, I.; Tanaka, H.; Kobayashi, H. alpha-Galactosidase from cultured rice (Oryza sativa L. var. Nipponbare) cells (2002), Phytochemistry, 61, 621-630.
[Soh 2006] Soh, C.P.; Ali, Z.M.; Lazan, H. Characterisation of an alpha-galactosidase with potential relevance to ripening related texture changes (2006), Phytochemistry, 67, 242-254.
[Ishii 2007] Ishii, S.; Chang, H.H.; Kawasaki, K.; Yasuda, K.; Wu, H.L.; Garman, S.C.; Fan, J.Q. Mutant alpha-galactosidase A enzymes identified in Fabry disease patients with residual enzyme activity: biochemical characterization and restoration of normal intracellular processing by 1-deoxygalactonojirimycin (2007), Biochem. J., 406, 285-295.
[Rezessy-Szabo 2007a] Rezessy-Szabo, J.M.; Nguyen, Q.D.; Hoschke, A.; Braet, C.; Hajos, G.; Claeyssens, M. A novel thermostable alpha -galactosidase from the thermophilic fungus Thermomyces lanuginosus CBS 395.62/b: Purification and characterization (2007), Biochim. Biophys. Acta, 1770, 55-62.
[Li 2007] Li, S.; Kim, W.D.; Kaneko, S.; Prema, P.A.; Nakajima, M.; Kobayashi, H. Expression of rice (Oryza sativa L. var. Nipponbare) alpha-galactosidase genes in Escherichia coli and characterization (2007), Biosci. Biotechnol. Biochem., 71, 520-526.
[Carrera-Silva 2006] Carrera-Silva, E.A.; Silvestroni, A.; LeBlanc, J.G.; Piard, J.C.; Savoy de Giori, G.; Sesma, F. A thermostable alpha-galactosidase from Lactobacillus fermentum CRL722: genetic characterization and main properties (2006), Curr. Microbiol., 53, 374-378.
[Gote 2007] Gote, M.M.; Khan, M.I.; Khire, J.M. Active site directed chemical modification of alpha-galactosidase from Bacillus stearothermophilus (NCIM 5146): Involvement of lysine, tryptophan and carboxylate residues in catalytic site (2007), Enzyme Microb. Technol., 40, 1312-1320.
[Cao 2007] Cao, Y.; Yang, P.; Shi, P.; Wang, Y.; Luo, H.; Meng, K.; Zhang, Z.; Wu, N.; Yao, B.; Fan, Y. Purification and characterization of a novel protease-resistant alpha-galactosidase from Rhizopus sp. F78 ACCC 30795 (2007), Enzyme Microb. Technol., 41, 835-841.
[Jacobson 2007] Jacobson, R.L.; Studentsky, L.; Schlein, Y. Glycolytic and chitinolytic activities of Phlebotomus papatasi (Diptera: Psychodidae) from diverse ecological habitats (2007), Folia Parasitol., 54, 301-309.
[Ramalingam 2007] Ramalingam, S.T.; Saraswathy, N.; Sadasivam, S.; Subha, K.; Poorani, N. Purification and properties of alpha-galactosidase from white-rot fungus Pleurotus florida (2007), Indian J. Biochem. Biophys., 44, 76-81.
[Falkoski 2006] Falkoski, D.L.; Guimaraes, V.M.; Callegari, C.M.; Reis, A.P.; de Barros, E.G.; de Rezende, S.T. Processing of soybean products by semipurified plant and microbial alpha-galactosidases (2006), J. Agric. Food Chem., 54, 10184-10190.
[Brouns 2006] Brouns, S.J.; Smits, N.; Wu, H.; Snijders, A.P; Wright, P.C.; de Vos, W.M.; van der Oost, J. Identification of a novel alpha-galactosidase from the hyperthermophilic archaeon Sulfolobus solfataricus. (2006), J. Bacteriol., 188, 2392-2399.
[Simerska 2007] Simerska, P.; Monti, D.; Cechova, I.; Pelantova, H.; Mackova, M.; Bezouska, K.; Riva, S.; Kren, V. Induction and characterization of an unusual alpha-D-galactosidase from Talaromyces flavus (2007), J. Biotechnol., 128, 61-71.
[Gote 2006] Gote, M.M.; Khan, M.I.; Gokhale, D.V.; Bastawde, K.B.; Khire, J.M. Purification, characterization and substrate specificity of thermostable alpha-galactosidase from Bacillus stearothermophilus (NCIM-5146) (2006), Process Biochem., 41, 1311-1317.
[Shankar 2009] Shankar, S.K.; Dhananjay, S.K.; Mulimani, V.H. Purification and characterization of thermostable alpha-galactosidase from Aspergillus terreus (GR) (2009), Appl. Biochem. Biotechnol., 152, 275-285.
[Cao 2009a] Cao, Y.; Wang, Y.; Meng, K.; Bai, Y.; Shi, P.; Luo, H.; Yang, P.; Zhou, Z.; Zhang, Z.; Yao, B. A novel protease-resistant alpha-galactosidase with high hydrolytic activity from Gibberella sp. F75: gene cloning, expression, and enzymatic characterization (2009), Appl. Microbiol. Biotechnol., 83, 875-884.
[Hamanaka 2008] Hamanaka, R.; Shinohara, T.; Yano, S.; Nakamura, M.; Yasuda, A.; Yokoyama, S.; Fan, J.Q.; Kawasaki, K.; Watanabe, M.; Ishii, S. Rescue of mutant alpha-galactosidase A in the endoplasmic reticulum by 1-deoxygalactonojirimycin leads to trafficking to lysosomes (2008), Biochim. Biophys. Acta, 1782, 408-413.
[Cao 2008] Cao, Y.; Huang, H.; Meng, K.; Yang, P.; Shi, P.; Wang, Y.; Luo, H.; Zhang, Z.; Wu, N.; Yao, B. Cloning and functional expression of an alpha-galactosidase from Yersinia pestis biovar Microtus str. 91001 (2008), Biosci. Biotechnol. Biochem., 72, 2203-2205.
[Anggraeni 2008] Anggraeni, A.A.; Sakka, M.; Kimura, T.; Ratanakhaokchai, K.; Kitaoka, M.; Sakka, K. Characterization of Bacillus halodurans alpha-galactosidase Mel4A encoded by the mel4A gene (BH2228) (2008), Biosci. Biotechnol. Biochem., 72, 2459-2462.
[Park 2009] Park, J.Y.; Kim, G.H.; Kim, S.S.; Ko, J.M.; Lee, J.J.; Yoo, H.W. Effects of a chemical chaperone on genetic mutations in alpha-galactosidase A in Korean patients with Fabry disease (2009), Exp. Mol. Med., 41, 1-7.
[Zhao 2008] Zhao, H.; Lu, L.; Xiao, M.; Wang, Q.; Lu, Y.; Liu, C.; Wang, P.; Kumagai, H.; Yamamoto, K. Cloning and characterization of a novel alpha-galactosidase from Bifidobacterium breve 203 capable of synthesizing Gal-alpha-1,4 linkage (2008), FEMS Microbiol. Lett., 285, 278-283.
[Viana 2009] Viana, P.A.; de Rezende, S.T.; Passos, F.M.; Oliveira, J.S.; Teixeira, K.N.; Santos, A.M.; Bemquerer, M.P.; Rosa, J.C.; Santoro, M.M.; Guimaraes, V.M. Debaryomyces hansenii UFV-1 intracellular alpha-galactosidase characterization and comparative studies with the extracellular enzyme (2009), J. Agric. Food Chem., 57, 2515-2522.
[Sugawara 2009] Sugawara, K.; Tajima, Y.; Kawashima, I.; Tsukimura, T.; Saito, S.; Ohno, K.; Iwamoto, K.; Kobayashi, T.; Itoh, K.; Sakuraba, H. Molecular interaction of imino sugars with human alpha-galactosidase: Insight into the mechanism of complex formation and pharmacological chaperone action in Fabry disease (2009), Mol. Genet. Metab., 96, 233-238.
[Shin 2008] Shin, S.H.; Kluepfel-Stahl, S.; Cooney, A.M.; Kaneski, C.R.; Quirk, J.M.; Schiffmann, R.; Brady, R.O.; Murray, G.J. Prediction of response of mutated alpha-galactosidase A to a pharmacological chaperone (2008), Pharmacogenet. Genomics, 18, 773-780.
[Fialho 2008] Fialho, L.d.S.; Guimaraes, V.M.; Callegari, C.M.; Reis, A.P.; Barbosa, D.S.; Borges, E.E.; Moreira, M.A.; de Rezende, S.T. Characterization and biotechnological application of an acid alpha-galactosidase from Tachigali multijuga Benth. seeds (2008), Phytochemistry, 69, 2579-2585.
[Cao 2009b] Cao, Y.; Wang, Y.; Luo, H.; Shi, P.; Meng, K.; Zhou, Z.; Zhang, Z.; Yao, B. Molecular cloning and expression of a novel protease-resistant GH-36 alpha-galactosidase from Rhizopus sp. F78 ACCC 30795 (2009), J. Microbiol. Biotechnol., 19, 1295-1300.
[Ganesan 2010] Ganesan, M.; Madhukarrao, R.V.; Ramesh, N.G. Design and synthesis of new amino-modified iminocyclitols: selective inhibitors of alpha-galactosidase (2010), Org. Biomol. Chem., 8, 1527-1530.
[Hu 2009] Hu, L.; Meng, F.; Wang, S.; Sui, X.; Li, W.; Wei, Y.; Sun, J.; Zhang, Z. Changes in carbohydrate levels and their metabolic enzymes in leaves, phloem sap and mesocarp during cucumber (Cucumis sativus L.) fruit development (2009), Sci. Hortic., 121, 131-137.
[Ferreira 2011] Ferreira, J.G.; Reis, A.P.; Guimaraes, V.M.; Falkoski, D.L.; Fialho, L.d.a..S.; de Rezende, S.T. Purification and characterization of Aspergillus terreus alpha-galactosidases and their use for hydrolysis of soymilk oligosaccharides (2011), Appl. Biochem. Biotechnol., 164, 1111-1125.
[Zhou 2010] Zhou, J.; Shi, P.; Huang, H.; Cao, Y.; Meng, K.; Yang, P.; Zhang, R.; Chen, X.; Yao, B. A new beta-galactosidase from symbiotic Flavobacterium sp. TN17 reveals four residues essential for beta-galactosidase activity of gastrointestinal bacteria (2010), Appl. Microbiol. Biotechnol., 88, 1297-1309.
[Chakladar 2011] Chakladar, S.; Cheng, L.; Choi, M.; Liu, J.; Bennet, A.J. Mechanistic evaluation of MelA alpha-galactosidase from Citrobacter freundii: a family 4 glycosyl hydrolase in which oxidation is rate-limiting (2011), Biochemistry, 50, 4298-4308.
[Wang 2010] Wang, H.; Luo, H.; Li, J.; Bai, Y.; Huang, H.; Shi, P.; Fan, Y.; Yao, B. An alpha-galactosidase from an acidophilic Bispora sp. MEY-1 strain acts synergistically with beta-mannanase (2010), Biores. Technol., 101, 8376-8382.
[Tsukimura 2011] Tsukimura, T.; Chiba, Y.; Ohno, K.; Saito, S.; Tajima, Y.; Sakuraba, H. Molecular mechanism for stabilization of a mutant alpha-galactosidase A involving M51I amino acid substitution by imino sugars (2011), Mol. Genet. Metab., 103, 26-32.
[Peters 2010] Peters, S.; Egert, A.; Stieger, B.; Keller, F. Functional identification of Arabidopsis ATSIP2 (At3g57520) as an alkaline alpha-galactosidase with a substrate specificity for raffinose and an apparent sink-specific expression pattern (2010), Plant Cell Physiol., 51, 1815-1819.
[Young 2008] Young, D.D.; Nichols. J.; Kelly, R.M.; Deiters, A. Microwave activation of enzymatic catalysis (2008), J. Am. Chem. Soc., 130, 10048-10049.
[Zhou 2012] Zhou, J.; Dong, Y.; Li, J.; Zhang, R.; Tang, X.; Mu, Y.; Xu, B.; Wu, Q.; Huang, Z. Cloning, heterologous expression, and characterization of novel protease-resistant alpha-galactosidase from new Sphingomonas strain (2012), J. Microbiol. Biotechnol., 22, 1532-1539.
[Keegstra 1970] Keegstra, K.; Albersheim, P. The Involvement of glycosidases in the cell wall metabolism of suspension-cultured Acer pseudoplatanus cells (1970), Plant Physiol., 45, 675-678.
[Brumer III 1999b] Brumer III, H.; Sims, P.; Sinnott, M. Lignocellulose degradation by Phanerochaete chrysosporium Purification and characterization of the main alpha-galactosidase (1999), Biochem. J., 339, 43-53 .
[Rezessy-Szabo 2007b] Rezessy-Szabo, J.M.; Nguyen, Q.D.; Hoschke, A.; Braet, C.; Hajos, G.; Claeyssens, M. A novel thermostable alpha-galactosidase from the thermophilic fungus Thermomyces lanuginosus CBS 395.62/b purification and characterization (2007), Biochim. Biophys. Acta, 1770, 55-62 .
[Katrolia 2012] Katrolia, P.; Jia, H.; Yan, Q.; Song, S.; Jiang, Z.; Xu, H. Characterization of a protease-resistant alpha-galactosidase from the thermophilic fungus Rhizomucor miehei and its application in removal of raffinose family oligosaccharides (2012), Biores. Technol., 110, 578-586 .
[E 2015] E, S.; Potumarthi, R.; A, N.; Mangamoori, L. Purification and characterisation of intracellular alpha-galactosidases from Acinetobacter sp. (2015), 3 Biotech, 5, 925-932 .
[Yang 2015] Yang, D.; Tian, G.; Du, F.; Zhao, Y.; Zhao, L.; Wang, H.; Ng, T.B. A fungal alpha-galactosidase from Pseudobalsamia microspora capable of degrading raffinose family oligosaccharides (2015), Appl. Biochem. Biotechnol., 176, 2157-2169 .
[Citro 2016] Citro, V.; Pena-Garcia, J.; den-Haan, H.; Perez-Sanchez, H.; Del Prete, R.; Liguori, L.; Cimmaruta, C.; Lukas, J.; Cubellis, M.V.; Andreotti, G. Identification of an allosteric binding site on human lysosomal alpha-galactosidase opens the way to new pharmacological chaperones for Fabry disease (2016), PLoS ONE, 11, e0165463 .